MNXR206772: reaction in the MetaNetX namespace

Reaction: Repaglinide [side 1] = Repaglinide [side 2]
Mass and charge balanced. Transport between compartments.

The same reaction in each source database:
- VMH REPte: Repaglinide [cytosol] => Repaglinide [extracellular]
- VMH REPtepp: Repaglinide [cytosol] => Repaglinide [periplasm]
- VMH REPtex: Repaglinide [extracellular] => Repaglinide [periplasm]
